SDC1: innate immunity interactions
Curated in InnateDB. Organism: Homo sapiens.

- APP interacts with SDC1 (physical association). protein array, PMID 21832049
- IL8 interacts with SDC1 (physical association). coimmunoprecipitation, neutrophil, peripheral blood, PMID 12902511; anti bait coimmunoprecipitation, neutrophil, PMID 12902511
- IL8 interacts with SDC1 (physical association; IL8 dna). coimmunoprecipitation, neutrophil, peripheral blood, PMID 12902511; anti bait coimmunoprecipitation, neutrophil, PMID 12902511